Relations of Homo sapiens LINC01483 in Comparative Toxicogenomics Database, through Pathway Commons

LINC01483 is affected by aflatoxin B1 [PMID 30157460]; propofol [PMID 35238236].